mitogen-activated protein kinase kinase kinase 15
KEGG ortholog K13986
Symbol: MAP3K15
EC: 2.7.11.25

Functional classification:
  KEGG Orthology (KO) > Brite Hierarchies > Protein families: metabolism > Protein kinases
  Enzymes > 2. Transferases > 2.7  Transferring phosphorus-containing groups > 2.7.11  Protein-serine/threonine kinases > 2.7.11.25  mitogen-activated protein kinase kinase kinase
  Protein kinases > Serine/threonine kinases: STE group > STE11 family

Genes in model organisms:
  Homo sapiens (human): MAP3K15
  Mus musculus (house mouse): Map3k15
  Rattus norvegicus (rat): Map3k15
  Danio rerio (zebrafish): map3k15

Cross-references:
  GO: 0004709

References:
  Kaji T et al. ASK3, a novel member of the apoptosis signal-regulating kinase family, is essential for stress-induced cell death in HeLa cells. Biochem Biophys Res Commun 395:213-8 (2010) doi:10.1016/j.bbrc.2010.03.164
